Coronavirus disease - COVID-19 - Homo sapiens (human)
KEGG pathway hsa05171
Organism: Homo sapiens (human) (Eukaryotes > Animals > Mammals > Primates)
Class: Human Diseases > Infectious disease: viral

Coronavirus disease of 2019 (COVID-19) is a highly contagious respiratory infection that is caused by the severe acute respiratory syndrome coronavirus 2 (SARS-CoV-2). SARS-CoV-2 infects alveolar epithelial cells [mainly alveolar epithelial type 2 (AEC2) cells] through the angiotensin-converting enzyme 2 (ACE2) receptor. Upon the occupancy of ACE2 by SARS-CoV-2, the increased serum level of free Angiotensin II (Ang II) due to a reduction of ACE2-mediated degradation promotes activation of the NF-kappa B pathway via Ang II type 1 receptor (AT1R), followed by  interleukin-6 (IL-6) production. SARS-CoV-2 also activates the innate immune system; macrophage stimulation triggers the overproduction of pro-inflammatory cytokines, including IL-6, and the "cytokine storm", which results in systemic inflammatory response syndrome and multiple organ failure. The combined effects of complement activation, dysregulated neutrophilia, endothelial injury, and hypercoagulability appear to be intertwined to drive the severe features of COVID-19.

Interactions and regulation
* Angiotensin I activates Angiotensin II.
* Angiotensin II activates AGTR1.
* ACE2 has lost its interaction with Angiotensin (1-7).
* Angiotensin (1-7) has lost its interaction with MAS1.
* CYBB activates Superoxide/Hydrogen peroxide.
* Superoxide/Hydrogen peroxide activates NFKB1/RELA.
* NFKB1/RELA induces expression of TNF, IL6, IL1B, IL12A/IL12B, MMP3, MMP1, CCL2 and CXCL8.
* TNF activates TNFRSF1A.
* TNFRSF1A indirectly activates NFKBIA/NFKBIB.
* HBEGF activates EGFR.
* ADAM17 activates TNF, HBEGF and IL6R.
* RNA has lost its interaction with the complex of RPS4Y2 group (RPS4Y2, FAU, RPSA, RPS27L, RPS2, RPS3, RPS3A, RPS4X, RPS4Y1, RPS5, RPS6, RPS7, RPS8, RPS9, RPS10, RPS11, RPS12, RPS13, RPS14, RPS15, RPS15A, RPS16, RPS17, RPS18, RPS19, RPS20, RPS21, RPS23, RPS24, RPS25, RPS26, RPS27, RPS27A, RPS28, RPS29, RPS10-NUDT3) + RPL35 group (RPL35, RPL10L, RPL22L1, RPL13A, RPL36, RPL10A, RPL26L1, RSL24D1, RPL3, RPL3L, RPL4, RPL5, RPL6, RPL7, RPL7A, RPL8, RPL9, RPL10, RPL11, RPL12, RPL13, RPL15, RPL17, RPL18, RPL18A, RPL19, RPL21, RPL22, RPL23A, RPL24, RPL26, RPL27, RPL30, RPL27A, RPL28, RPL29, RPL31, RPL32, RPL34, RPL35A, RPL36AL, RPL37, RPL37A, RPL38, RPL39, RPL41, RPL36A, RPLP0, RPLP1, RPLP2, UBA52, RPL14, RPL23, RPL17-C18orf32, RPL36A-HNRNPH2).
* IL6 activates IL6R.
* IL6R activates IL6ST.
* IL6ST activates JAK1.
* JAK1 activates STAT3.
* STAT3 activates NFKB1/RELA.
* IL6 activates the complex of IL6R + IL6ST.
* The complex of IL6R + IL6ST activates JAK1.
* IGH binds FCGR2A.
* FCGR2A activates SYK.
* FCGR2A indirectly activates MAPK14 group (MAPK14, MAPK1, MAPK3, MAPK11, MAPK13, MAPK12).
* SYK activates PIK3CA group (PIK3CA, PIK3CB, PIK3CD, PIK3R1, PIK3R2, PIK3R3) and PLCG1/PLCG2.
* PLCG1/PLCG2 activates Diacylglycerol.
* Diacylglycerol activates PRKCA/PRKCB/PRKCG.
* TLR2/TLR4 activates MYD88.
* MYD88 activates IRAK1/IRAK4.
* IRAK1/IRAK4 activates TRAF6.
* TRAF6 activates the complex of MAP3K7 + TAB2.
* TLR7/TLR8 activates IRAK1/IRAK4.
* TLR3 activates TRAF3.
* TRAF3 activates the complex of IKBKE + TBK1.
* The complex of IKBKE + TBK1 activates IRF3 by phosphorylation.
* IRF3 induces expression of IFNA1 group (IFNA1, IFNA2, IFNA4, IFNA5, IFNA6, IFNA7, IFNA8, IFNA10, IFNA13, IFNA14, IFNA16, IFNA17, IFNA21) and IFNB1.
* MAP3K7 indirectly activates MAPK8/MAPK9/MAPK10.
* MAP3K7 activates CHUK/IKBKB/IKBKG by phosphorylation.
* MAPK8/MAPK9/MAPK10 activates FOS/JUN by phosphorylation.
* CHUK/IKBKB/IKBKG phosphorylates NFKBIA/NFKBIB.
* NFKB1/RELA induces expression of NLRP3.
* ISG15 binds IFIH1.
* IFIH1 activates MAVS.
* MAVS activates TRAF3.
* RIGI activates MAVS.
* CASP1 activates IL1B.
* ISG15 binds IRF3.
* CGAS activates Cyclic GMP-AMP.
* Cyclic GMP-AMP activates STING1.
* STING1 binds TBK1.
* TBK1 activates IRF3.
* IFNAR1/IFNAR2 binds JAK1/TYK2.
* JAK1/TYK2 activates STAT1 and STAT2 by phosphorylation.
* STAT2 binds IRF9.
* IRF9 induces expression of ADAR, OAS1/OAS2/OAS3, MX1/MX2 and EIF2AK2.
* STAT1 binds IRF9.
* IGH binds C1QA group (C1QA, C1QB, C1QC, C1R, C1S).
* C1QA group activates C2 and C4A/C4B.
* CFB activates C3.
* C3 activates C3AR1.
* C5 activates C5 group (C5, C6, C7, C8A, C8B, C8G, C9) and C5AR1.
* C5AR1 indirectly activates SELP and VWF.
* C6 group (C6, C7, C8A, C8B, C8G, C9) activates C5 group.
* MBL2 activates MASP2/MASP1.
* MASP2/MASP1 activates MASP1 and F2.
* MASP1 activates CFD.
* CFD activates C3.
* F2 activates F13A1/F13B.

Genes
* C4B_2 (100293534): complement component 4B (Chido/Rodgers blood group), copy 2 [K03989]
* RPL17-C18orf32 (100526842): RPL17-C18orf32 readthrough [K02880]
* RPL36A-HNRNPH2 (100529097): RPL36A-HNRNPH2 readthrough [K02929]
* RPS10-NUDT3 (100529239): RPS10-NUDT3 readthrough [K02947]
* IGH (102723407): immunoglobulin heavy variable 4-38-2-like [K06856]
* 102723573: 40S ribosomal protein S8-like [K02995]
* 102724737: 40S ribosomal protein S8-like [K02995]
* ADAR (103): adenosine deaminase RNA specific [K12968; EC 3.5.4.37]
* IRF9 (10379): interferon regulatory factor 9 [K04693]
* MASP2 (10747): MBL associated serine protease 2 [K03993; EC 3.4.21.104]
* P3R3URF-PIK3R3 (110117499): P3R3URF-PIK3R3 readthrough [K02649]
* C4A_2 (110384692): 6p21.33 complement C4A (Rodgers blood group)-like [K03989]
* RPL35 (11224): ribosomal protein L35 [K02918]
* NLRP3 (114548): NLR family pyrin domain containing 3 [K12800]
* CHUK (1147): component of inhibitor of nuclear factor kappa B kinase complex [K04467; EC 2.7.11.10]
* CGAS (115004): cyclic GMP-AMP synthase [K17834; EC 2.7.7.86]
* RPL39L (116832): ribosomal protein L39 like [K02924]
* RPS4Y2 (140032): ribosomal protein S4 Y-linked 2 [K02987]
* RPL10L (140801): ribosomal protein L10 like [K02866]
* MAPK14 (1432): mitogen-activated protein kinase 14 [K04441; EC 2.7.11.24]
* CSF2 (1437): colony stimulating factor 2 [K05427]
* CSF3 (1440): colony stimulating factor 3 [K05423]
* CYBB (1536): cytochrome b-245 beta chain [K21421; EC 1.-.-.-]
* ACE (1636): angiotensin I converting enzyme [K01283; EC 3.4.15.1]
* CFD (1675): complement factor D [K01334; EC 3.4.21.46]
* HBEGF (1839): heparin binding EGF like growth factor [K08523]
* AGTR1 (185): angiotensin II receptor type 1 [K04166]
* EGFR (1956): epidermal growth factor receptor [K04361; EC 2.7.10.1]
* RPL22L1 (200916): ribosomal protein L22 like 1 [K02891]
* F2 (2147): coagulation factor II, thrombin [K01313; EC 3.4.21.5]
* F13A1 (2162): coagulation factor XIII A chain [K03917; EC 2.3.2.13]
* F13B (2165): coagulation factor XIII B chain [K03906]
* FAU (2197): FAU ubiquitin like and ribosomal protein S30 fusion [K02983]
* FCGR2A (2212): Fc gamma receptor IIa [K06472]
* FGA (2243): fibrinogen alpha chain [K03903]
* FGB (2244): fibrinogen beta chain [K03904]
* FGG (2266): fibrinogen gamma chain [K03905]
* TAB2 (23118): TGF-beta activated kinase 1 (MAP3K7) binding protein 2 [K04404]
* RPL13A (23521): ribosomal protein L13a [K02872]
* FOS (2353): Fos proto-oncogene, AP-1 transcription factor subunit [K04379]
* RIGI (23586): RNA sensor RIG-I [K12646; EC 5.6.2.6]
* RPL36 (25873): ribosomal protein L36 [K02920]
* TBK1 (29110): TANK binding kinase 1 [K05410; EC 2.7.11.10]
* STING1 (340061): stimulator of interferon response cGAMP interactor 1 [K12654]
* IFNA1 (3439): interferon alpha 1 [K05414]
* IFNA2 (3440): interferon alpha 2 [K05414]
* IFNA4 (3441): interferon alpha 4 [K05414]
* IFNA5 (3442): interferon alpha 5 [K05414]
* IFNA6 (3443): interferon alpha 6 [K05414]
* IFNA7 (3444): interferon alpha 7 [K05414]
* IFNA8 (3445): interferon alpha 8 [K05414]
* IFNA10 (3446): interferon alpha 10 [K05414]
* IFNA13 (3447): interferon alpha 13 [K05414]
* IFNA14 (3448): interferon alpha 14 [K05414]
* IFNA16 (3449): interferon alpha 16 [K05414]
* IFNA17 (3451): interferon alpha 17 [K05414]
* IFNA21 (3452): interferon alpha 21 [K05414]
* IFNAR1 (3454): interferon alpha and beta receptor subunit 1 [K05130]
* IFNAR2 (3455): interferon alpha and beta receptor subunit 2 [K05131]
* IFNB1 (3456): interferon beta 1 [K05415]
* IKBKB (3551): inhibitor of nuclear factor kappa B kinase subunit beta [K07209; EC 2.7.11.10]
* IL1B (3553): interleukin 1 beta [K04519]
* IL2 (3558): interleukin 2 [K05429]
* IL6 (3569): interleukin 6 [K05405]
* IL6R (3570): interleukin 6 receptor [K05055]
* IL6ST (3572): interleukin 6 cytokine family signal transducer [K05060]
* CXCL8 (3576): C-X-C motif chemokine ligand 8 [K10030]
* IL12A (3592): interleukin 12A [K05406]
* IL12B (3593): interleukin 12B [K05425]
* CXCL10 (3627): C-X-C motif chemokine ligand 10 [K12671]
* IRAK1 (3654): interleukin 1 receptor associated kinase 1 [K04730; EC 2.7.11.1]
* IRF3 (3661): interferon regulatory factor 3 [K05411]
* JAK1 (3716): Janus kinase 1 [K11217; EC 2.7.10.2]
* JUN (3725): Jun proto-oncogene, AP-1 transcription factor subunit [K04448]
* RPSA2 (388524): ribosomal protein SA 2 [K02998]
* RPSA (3921): ribosomal protein SA [K02998]
* MAS1 (4142): MAS1 proto-oncogene, G protein-coupled receptor [K04303]
* MBL2 (4153): mannose binding lectin 2 [K03991]
* MMP1 (4312): matrix metallopeptidase 1 [K01388; EC 3.4.24.7]
* MMP3 (4314): matrix metallopeptidase 3 [K01394; EC 3.4.24.17]
* MX1 (4599): MX dynamin like GTPase 1 [K14754]
* MX2 (4600): MX dynamin like GTPase 2 [K14754]
* MYD88 (4615): MYD88 innate immune signal transduction adaptor [K04729]
* RPL10A (4736): ribosomal protein L10a [K02865]
* NFKB1 (4790): nuclear factor kappa B subunit 1 [K02580]
* NFKBIA (4792): NFKB inhibitor alpha [K04734]
* NFKBIB (4793): NFKB inhibitor beta [K02581]
* OAS1 (4938): 2'-5'-oligoadenylate synthetase 1 [K14216; EC 2.7.7.84]
* OAS2 (4939): 2'-5'-oligoadenylate synthetase 2 [K14216; EC 2.7.7.84]
* OAS3 (4940): 2'-5'-oligoadenylate synthetase 3 [K14216; EC 2.7.7.84]
* RPS27L (51065): ribosomal protein S27 like [K02978]
* RPL26L1 (51121): ribosomal protein L26 like 1 [K02898]
* IRAK4 (51135): interleukin 1 receptor associated kinase 4 [K04733; EC 2.7.11.1]
* RSL24D1 (51187): ribosomal L24 domain containing 1 [K02896]
* TLR7 (51284): toll like receptor 7 [K05404]
* TLR8 (51311): toll like receptor 8 [K10170]
* PIK3CA (5290): phosphatidylinositol-4,5-bisphosphate 3-kinase catalytic subunit alpha [K00922; EC 2.7.1.153]
* PIK3CB (5291): phosphatidylinositol-4,5-bisphosphate 3-kinase catalytic subunit beta [K00922; EC 2.7.1.153]
* PIK3CD (5293): phosphatidylinositol-4,5-bisphosphate 3-kinase catalytic subunit delta [K00922; EC 2.7.1.153]
* PIK3R1 (5295): phosphoinositide-3-kinase regulatory subunit 1 [K02649]
* PIK3R2 (5296): phosphoinositide-3-kinase regulatory subunit 2 [K02649]
* PLCG1 (5335): phospholipase C gamma 1 [K01116; EC 3.1.4.11]
* PLCG2 (5336): phospholipase C gamma 2 [K05859; EC 3.1.4.11]
* PRKCA (5578): protein kinase C alpha [K02677; EC 2.7.11.13]
* PRKCB (5579): protein kinase C beta [K02677, K19662; EC 2.7.11.13, 2.7.11.13]
* PRKCG (5582): protein kinase C gamma [K02677, K19663; EC 2.7.11.13, 2.7.11.13]
* MAPK1 (5594): mitogen-activated protein kinase 1 [K04371; EC 2.7.11.24]
* MAPK3 (5595): mitogen-activated protein kinase 3 [K04371; EC 2.7.11.24]
* MAPK8 (5599): mitogen-activated protein kinase 8 [K04440; EC 2.7.11.24]
* MAPK11 (5600): mitogen-activated protein kinase 11 [K04441; EC 2.7.11.24]
* MAPK9 (5601): mitogen-activated protein kinase 9 [K04440; EC 2.7.11.24]
* MAPK10 (5602): mitogen-activated protein kinase 10 [K04440; EC 2.7.11.24]
* MAPK13 (5603): mitogen-activated protein kinase 13 [K04441; EC 2.7.11.24]
* EIF2AK2 (5610): eukaryotic translation initiation factor 2 alpha kinase 2 [K16195; EC 2.7.11.1]
* MASP1 (5648): MBL associated serine protease 1 [K03992; EC 3.4.21.-]
* MAVS (57506): mitochondrial antiviral signaling protein [K12648]
* ACE2 (59272): angiotensin converting enzyme 2 [K09708; EC 3.4.17.23]
* RELA (5970): RELA proto-oncogene, NF-kB subunit [K04735]
* RPL3 (6122): ribosomal protein L3 [K02925]
* RPL3L (6123): ribosomal protein L3 like [K02925]
* RPL4 (6124): ribosomal protein L4 [K02930]
* RPL5 (6125): ribosomal protein L5 [K02932]
* RPL6 (6128): ribosomal protein L6 [K02934]
* RPL7 (6129): ribosomal protein L7 [K02937]
* RPL7A (6130): ribosomal protein L7a [K02936]
* RPL8 (6132): ribosomal protein L8 [K02938]
* RPL9 (6133): ribosomal protein L9 [K02940]
* RPL10 (6134): ribosomal protein L10 [K02866]
* RPL11 (6135): ribosomal protein L11 [K02868]
* RPL12 (6136): ribosomal protein L12 [K02870]
* RPL13 (6137): ribosomal protein L13 [K02873]
* RPL15 (6138): ribosomal protein L15 [K02877]
* RPL17 (6139): ribosomal protein L17 [K02880]
* RPL18 (6141): ribosomal protein L18 [K02883]
* RPL18A (6142): ribosomal protein L18a [K02882]
* RPL19 (6143): ribosomal protein L19 [K02885]
* RPL21 (6144): ribosomal protein L21 [K02889]
* RPL22 (6146): ribosomal protein L22 [K02891]
* RPL23A (6147): ribosomal protein L23a [K02893]
* RPL24 (6152): ribosomal protein L24 [K02896]
* RPL26 (6154): ribosomal protein L26 [K02898]
* RPL27 (6155): ribosomal protein L27 [K02901]
* RPL30 (6156): ribosomal protein L30 [K02908]
* RPL27A (6157): ribosomal protein L27a [K02900]
* RPL28 (6158): ribosomal protein L28 [K02903]
* RPL29 (6159): ribosomal protein L29 [K02905]
* RPL31 (6160): ribosomal protein L31 [K02910]
* RPL32 (6161): ribosomal protein L32 [K02912]
* RPL34 (6164): ribosomal protein L34 [K02915]
* RPL35A (6165): ribosomal protein L35a [K02917]
* RPL36AL (6166): ribosomal protein L36a like [K02929]
* RPL37 (6167): ribosomal protein L37 [K02922]
* RPL37A (6168): ribosomal protein L37a [K02921]
* RPL38 (6169): ribosomal protein L38 [K02923]
* RPL39 (6170): ribosomal protein L39 [K02924]
* RPL41 (6171): ribosomal protein L41 [K02928]
* RPL36A (6173): ribosomal protein L36a [K02929]
* RPLP0 (6175): ribosomal protein lateral stalk subunit P0 [K02941]
* RPLP1 (6176): ribosomal protein lateral stalk subunit P1 [K02942]
* RPLP2 (6181): ribosomal protein lateral stalk subunit P2 [K02943]
* RPS2 (6187): ribosomal protein S2 [K02981]
* RPS3 (6188): ribosomal protein S3 [K02985]
* RPS3A (6189): ribosomal protein S3A [K02984]
* RPS4X (6191): ribosomal protein S4 X-linked [K02987]
* RPS4Y1 (6192): ribosomal protein S4 Y-linked 1 [K02987]
* RPS5 (6193): ribosomal protein S5 [K02989]
* RPS6 (6194): ribosomal protein S6 [K02991]
* RPS7 (6201): ribosomal protein S7 [K02993]
* RPS8 (6202): ribosomal protein S8 [K02995]
* RPS9 (6203): ribosomal protein S9 [K02997]
* RPS10 (6204): ribosomal protein S10 [K02947]
* RPS11 (6205): ribosomal protein S11 [K02949]
* RPS12 (6206): ribosomal protein S12 [K02951]
* RPS13 (6207): ribosomal protein S13 [K02953]
* RPS14 (6208): ribosomal protein S14 [K02955]
* RPS15 (6209): ribosomal protein S15 [K02958]
* RPS15A (6210): ribosomal protein S15a [K02957]
* RPS16 (6217): ribosomal protein S16 [K02960]
* RPS17 (6218): ribosomal protein S17 [K02962]
* RPS18 (6222): ribosomal protein S18 [K02964]
* RPS19 (6223): ribosomal protein S19 [K02966]
* RPS20 (6224): ribosomal protein S20 [K02969]
* RPS21 (6227): ribosomal protein S21 [K02971]
* RPS23 (6228): ribosomal protein S23 [K02973]
* RPS24 (6229): ribosomal protein S24 [K02974]
* RPS25 (6230): ribosomal protein S25 [K02975]
* RPS26 (6231): ribosomal protein S26 [K02976]
* RPS27 (6232): ribosomal protein S27 [K02978]
* RPS27A (6233): ribosomal protein S27a [K02977]
* RPS28 (6234): ribosomal protein S28 [K02979]
* RPS29 (6235): ribosomal protein S29 [K02980]
* CFB (629): complement factor B [K01335; EC 3.4.21.47]
* MAPK12 (6300): mitogen-activated protein kinase 12 [K04441; EC 2.7.11.24]
* CCL2 (6347): C-C motif chemokine ligand 2 [K14624]
* SELP (6403): selectin P [K06496]
* IFIH1 (64135): interferon induced with helicase C domain 1 [K12647; EC 5.6.2.6]
* STAT1 (6772): signal transducer and activator of transcription 1 [K11220]
* STAT2 (6773): signal transducer and activator of transcription 2 [K11221]
* STAT3 (6774): signal transducer and activator of transcription 3 [K04692]
* SYK (6850): spleen associated tyrosine kinase [K05855; EC 2.7.10.2]
* ADAM17 (6868): ADAM metallopeptidase domain 17 [K06059; EC 3.4.24.86]
* MAP3K7 (6885): mitogen-activated protein kinase kinase kinase 7 [K04427; EC 2.7.11.25]
* TLR2 (7097): toll like receptor 2 [K10159]
* TLR3 (7098): toll like receptor 3 [K05401]
* TLR4 (7099): toll like receptor 4 [K10160]
* TMPRSS2 (7113): transmembrane serine protease 2 [K09633; EC 3.4.21.122]
* C1QA (712): complement C1q A chain [K03986]
* TNF (7124): tumor necrosis factor [K03156]
* C1QB (713): complement C1q B chain [K03987]
* TNFRSF1A (7132): TNF receptor superfamily member 1A [K03158]
* C1QC (714): complement C1q C chain [K03988]
* C1R (715): complement C1r [K01330; EC 3.4.21.41]
* C1S (716): complement C1s [K01331; EC 3.4.21.42]
* C2 (717): complement C2 [K01332; EC 3.4.21.43]
* C3 (718): complement C3 [K03990]
* TRAF3 (7187): TNF receptor associated factor 3 [K03174]
* TRAF6 (7189): TNF receptor associated factor 6 [K03175; EC 2.3.2.27]
* C3AR1 (719): complement C3a receptor 1 [K04009]
* C4A (720): complement C4A (Chido/Rodgers blood group) [K03989]
* C4B (721): complement C4B (Chido/Rodgers blood group) [K03989]
* C5 (727): complement C5 [K03994]
* C5AR1 (728): complement C5a receptor 1 [K04010]
* C6 (729): complement C6 [K03995]
* TYK2 (7297): tyrosine kinase 2 [K11219; EC 2.7.10.2]
* C7 (730): complement C7 [K03996]
* C8A (731): complement C8 alpha chain [K03997]
* UBA52 (7311): ubiquitin A-52 residue ribosomal protein fusion product 1 [K02927]
* C8B (732): complement C8 beta chain [K03998]
* C8G (733): complement C8 gamma chain [K03999]
* C9 (735): complement C9 [K04000]
* VWF (7450): von Willebrand factor [K03900]
* CASP1 (834): caspase 1 [K01370; EC 3.4.22.36]
* PIK3R3 (8503): phosphoinositide-3-kinase regulatory subunit 3 [K02649]
* IKBKG (8517): inhibitor of nuclear factor kappa B kinase regulatory subunit gamma [K07210]
* NRP1 (8829): neuropilin 1 [K06724]
* RPL14 (9045): ribosomal protein L14 [K02875]
* RPL23 (9349): ribosomal protein L23 [K02894]
* ISG15 (9636): ISG15 ubiquitin like modifier [K12159]
* IKBKE (9641): inhibitor of nuclear factor kappa B kinase subunit epsilon [K07211; EC 2.7.11.10]

Compounds on the reference map, across all species
Hydrogen peroxide; RNA; Diacylglycerol; Fibrin; Nitric oxide; Superoxide; Angiotensin I; Angiotensin II; Angiotensin (1-7); Cyclic GMP-AMP

Network elements
* SARS-CoV-2 S to AngII-AT1R-NOX2 signaling pathway (N01307): S -| ACE2 -| AngII -> AGTR1 -> NOX2 -> ROS -> NFKB -> (TNF,IL6,IL1B,IL12,MMP3,MMP1,CCL2,CXCL8)
* SARS-CoV-2 nsp3 to MDA5-IRF7/3 signaling pathway (N01309): nsp3 -| ISG15 == MDA5
* SARS-CoV-2 nsp13 to RIG-I-IRF7/3 signaling pathway (N01310): nsp13 -| TBK1
* SARS-CoV-2 S to lectin pathway of complement cascade (N01312): S -> (MBL2+MASP1/2)
* SARS-CoV-2 S to classical pathway of complement cascade (N01314): S -> (IgG,IgM) -> ((C1QA,C1QB,C1QC)+C1R+C1S))
* SARS-CoV-2 S/N to lectin pathway of coagulation cascade (N01316): (S,N) -> (MBL2,COLEC10/11,FCN)
* SARS-CoV-2 nsp1 to translation initiation (N01318): nsp1 -| 40S
* SARS-CoV-2 nsp6 and ORF6 to RIG-I-IRF7/3 signaling pathway (N01319): (nsp6,ORF6) -| IRF3
* SARS-CoV-2 nsp3 to RIG-I-IRF7/3 signaling pathway (N01320): nsp3 -| ISG15 == IRF3
* SARS-CoV-2 nsp1/6/13, ORF3a/6/7b and M to IFN signaling pathway (N01321): (nsp1,nsp6,nsp13,ORF3a,ORF6,ORF7b,M) -| STAT1
* SARS-CoV-2 nsp6/13 and ORF7a/7b to IFN signaling pathway (N01322): (nsp6,nsp13,ORF7a,ORF7b) -| STAT2

Diseases
* COVID-19; Coronavirus disease 2019 (H02398)

Drugs
* Baricitinib (JAN/USAN/INN); Nezulcitinib (USAN); Enpatoran (USAN/INN); Talfirastide (USAN/INN)

Related pathways
* mRNA surveillance pathway; Endocytosis; Vascular smooth muscle contraction; Complement and coagulation cascades; Platelet activation; Neutrophil extracellular trap formation; Renin-angiotensin system; Toll-like receptor signaling pathway; NOD-like receptor signaling pathway; RIG-I-like receptor signaling pathway; Cytosolic DNA-sensing pathway; JAK-STAT signaling pathway; Natural killer cell mediated cytotoxicity; Fc gamma R-mediated phagosome formation; TNF signaling pathway; Leukocyte transendothelial migration

References
* Harrison AG et al. Mechanisms of SARS-CoV-2 Transmission and Pathogenesis. Trends Immunol S1471-4906(20)30233-7 (2020) doi:10.1016/j.it.2020.10.004
* Perico L et al. Immunity, endothelial injury and complement-induced coagulopathy in COVID-19. Nat Rev Nephrol 17:46-64 (2021) doi:10.1038/s41581-020-00357-4
* Battagello DS et al. Unpuzzling COVID-19: tissue-related signaling pathways associated with SARS-CoV-2 infection and transmission. Clin Sci (Lond) 134:2137-2160 (2020) doi:10.1042/CS20200904
* Felsenstein S et al. COVID-19: Immunology and treatment options. Clin Immunol 215:108448 (2020) doi:10.1016/j.clim.2020.108448
* Hojyo S et al. How COVID-19 induces cytokine storm with high mortality. Inflamm Regen 40:37 (2020) doi:10.1186/s41232-020-00146-3
* Mahmudpour M et al. COVID-19 cytokine storm: The anger of inflammation. Cytokine 133:155151 (2020) doi:10.1016/j.cyto.2020.155151
* Farooqi F et al. Treatment of Severe COVID-19 with Tocilizumab Mitigates Cytokine Storm and Averts Mechanical Ventilation During Acute Respiratory Distress: A Case Report and Literature Review. Trop Med Infect Dis 5:E112 (2020) doi:10.3390/tropicalmed5030112
* Jamilloux Y et al. Should we stimulate or suppress immune responses in COVID-19? Cytokine and anti-cytokine interventions. Autoimmun Rev 19:102567 (2020) doi:10.1016/j.autrev.2020.102567
* Kiselevskiy M et al. Immune Pathogenesis of COVID-19 Intoxication: Storm or Silence? Pharmaceuticals (Basel) 13:166 (2020) doi:10.3390/ph13080166
* Curran CS et al. COVID-19 Usurps Host Regulatory Networks. Front Pharmacol 11:1278 (2020) doi:10.3389/fphar.2020.01278
* Quan C et al. Immunopathogenesis of Coronavirus-Induced Acute Respiratory Distress Syndrome (ARDS): Potential Infection-Associated Hemophagocytic Lymphohistiocytosis. Clin Microbiol Rev 34:e00074-20 (2020) doi:10.1128/CMR.00074-20
* Ahmed-Hassan H et al. Innate Immune Responses to Highly Pathogenic Coronaviruses and Other Significant Respiratory Viral Infections. Front Immunol 11:1979 (2020) doi:10.3389/fimmu.2020.01979
* Tay MZ et al. The trinity of COVID-19: immunity, inflammation and intervention. Nat Rev Immunol 20:363-374 (2020) doi:10.1038/s41577-020-0311-8
* Xia H et al. Evasion of Type I Interferon by SARS-CoV-2. Cell Rep 33:108234 (2020) doi:10.1016/j.celrep.2020.108234
* Hartenian E et al. The molecular virology of coronaviruses. J Biol Chem 295:12910-12934 (2020) doi:10.1074/jbc.REV120.013930
* Amor S et al. Innate immunity during SARS-CoV-2: evasion strategies and activation trigger hypoxia and vascular damage. Clin Exp Immunol 202:193-209 (2020) doi:10.1111/cei.13523
* Catanzaro M et al. Immune response in COVID-19: addressing a pharmacological challenge by targeting pathways triggered by SARS-CoV-2. Signal Transduct Target Ther 5:84 (2020) doi:10.1038/s41392-020-0191-1
* Jafarzadeh A et al. Contribution of monocytes and macrophages to the local tissue inflammation and cytokine storm in COVID-19: Lessons from SARS and MERS, and potential therapeutic interventions. Life Sci 257:118102 (2020) doi:10.1016/j.lfs.2020.118102
* Merad M and Martin JC. Pathological inflammation in patients with COVID-19: a key role for monocytes and macrophages. Nat Rev Immunol 20:355-362 (2020) doi:10.1038/s41577-020-0331-4
* South AM et al. Controversies of renin-angiotensin system inhibition during the COVID-19 pandemic. Nat Rev Nephrol 16:305-307 (2020) doi:10.1038/s41581-020-0279-4
* Furuhashi M et al. Potential differential effects of renin-angiotensin system inhibitors on SARS-CoV-2 infection and lung injury in COVID-19. Hypertens Res 43:837-840 (2020) doi:10.1038/s41440-020-0478-1
* Gemmati D et al. COVID-19 and Individual Genetic Susceptibility/Receptivity: Role of ACE1/ACE2 Genes, Immunity, Inflammation and Coagulation. Might the Double X-chromosome in Females Be Protective against SARS-CoV-2 Compared to the Single X-Chromosome in Males? Int J Mol Sci 21:E3474 (2020) doi:10.3390/ijms21103474
* Kielian M. Enhancing host cell infection by SARS-CoV-2. Science 370:765-766 (2020) doi:10.1126/science.abf0732
* Risitano AM et al. Complement as a target in COVID-19? Nat Rev Immunol 20:343-344 (2020) doi:10.1038/s41577-020-0320-7
* Noris M et al. The case of complement activation in COVID-19 multiorgan impact. Kidney Int 98:314-322 (2020) doi:10.1016/j.kint.2020.05.013
* Polycarpou A et al. Rationale for targeting complement in COVID-19. EMBO Mol Med 12:e12642 (2020) doi:10.15252/emmm.202012642
* Teuwen LA et al. COVID-19: the vasculature unleashed. Nat Rev Immunol 20:389-391 (2020) doi:10.1038/s41577-020-0343-0
* Jodele S and Kohl J. Tackling COVID-19 infection through complement-targeted immunotherapy. Br J Pharmacol 178:2832-2848 (2021) doi:10.1111/bph.15187
* Chauhan AJ et al. COVID-19: A collision of complement, coagulation and inflammatory pathways. J Thromb Haemost 18:2110-2117 (2020) doi:10.1111/jth.14981
* Colling ME and Kanthi Y. COVID-19-associated coagulopathy: An exploration of mechanisms. Vasc Med 25:471-478 (2020) doi:10.1177/1358863X20932640
* McFadyen JD et al. The Emerging Threat of (Micro)Thrombosis in COVID-19 and Its Therapeutic Implications. Circ Res 127:571-587 (2020) doi:10.1161/CIRCRESAHA.120.317447
* Shi M et al. SARS-CoV-2 Nsp1 suppresses host but not viral translation through a bipartite mechanism. bioRxiv 2020.09.18.302901 (2020) doi:10.1101/2020.09.18.302901
* Paniri A and Akhavan-Niaki H. Emerging role of IL-6 and NLRP3 inflammasome as potential therapeutic targets to combat COVID-19: Role of lncRNAs in cytokine storm modulation. Life Sci 257:118114 (2020) doi:10.1016/j.lfs.2020.118114
* Omarjee L et al. Targeting T-cell senescence and cytokine storm with rapamycin to prevent severe progression in COVID-19. Clin Immunol 216:108464 (2020) doi:10.1016/j.clim.2020.108464
* Zhang S et al. Rational Use of Tocilizumab in the Treatment of Novel Coronavirus Pneumonia. Clin Drug Investig 40:511-518 (2020) doi:10.1007/s40261-020-00917-3
